One subsystem of iSB619, a genome-scale metabolic model of Staphylococcus aureus subsp. aureus N315: 2 reactions and 2 genes.

- H2O + Salicin 6-phosphate -> 2-(Hydroxymethyl)phenol + D-Glucose 6-phosphate in the cytosol. 6-phospho-beta-glucosidase (EC 3.2.1.86), encoded by SA_RS01500.
- H+ + Indolepyruvate <-> CO2 + Indole 3 acetaldehyde in the cytosol. Indole 3 pyruvate decarboxylase (EC 4.1.1.74, 4.1.1.43), encoded by SA_RS01085.

Subsystem: Glycolysis/Gluconeogenesis